Possible Homo sapiens genes, matched automatically to the figure's text: MMD, YBX1, KLK4, STS

Caption: Proposed parasitic arsenic cycle. Solid arrows represent processes and enzymes that have been experimentally proven in this study or elsewhere, while dashed lines represent proposed connections and enzymes that have not yet been experimentally determined. Phytoplankton, represented by the Prochlorococcus cell on the left, detoxify arsenate by methylation, resulting in accumulation of methylated arsenic compounds in the environment. Methylated arsenic compounds, represented here by DMA and MMA, are demethylated by Pelagibacter, resulting in the release of inorganic arsenic or MMA (single demethylation of DMA) into the environment. In this study, we have observed the demethylation of DMA (gray circle) and the resultant production of MMA, arsenate, and CO2 (yellow circles). We postulate that LMWPc_ArsC, an arsenate reductase, and the associated aquaporin constitute an arsenic toxicity resistance module. Many parts of this scheme are speculative, for example, the role of CsdB. The tetrahydrofolate-linked C1 oxidation pathway in Pelagibacter has been demonstrated to produce energy via oxidation of methyl groups but does not supply net organic carbon for growth; hence, this proposed cycle is a form of energy parasitism.
Paper: A Parasitic Arsenic Cycle That Shuttles Energy from Phytoplankton to Heterotrophic Bacterioplankton. Stephen J. Giovannoni, et al. mBio. 2019 Mar-Apr;10(2):e00246-19. PMC6426599, FIG 5
Pathway figure: Proposed parasitic arsenic cycle
